# Uridine diphosphate glucose
Organism: Mus musculus

Receptors in cell-cell communication lists:
Gpr17 (Uracil nucleotide/cysteinyl leukotriene receptor): listed by MEBOCOST; metabolite receptor
P2ry14 (P2Y purinoceptor 14): listed by MEBOCOST; metabolite receptor; PMID 24335194